Pathway figure: CXCL12-CXCR4/CXCR7 signaling pathway
Paper: CXCL12-CXCR4/CXCR7 Axis in Cancer: from Mechanisms to Clinical Applications. Yaru Yang, et al. Int J Biol Sci. 2023;19(11). PMC10367567, F1
Text mining of the figure suggests these Homo sapiens genes: CXCR4, CXCL12, BAD, APC, CTNNB1

Caption: CXCL12-CXCR4/CXCR7 signaling pathway. CXCL12 is widely expressed in various tissues, such as liver, brain, lung, kidney, heart, spleen and bone marrow. Upon CXCL12 binding to CXCR4, the G protein is dissociated into Gα and Gβγ subunits, which interacts with their downstream target proteins and regulates downstream signaling pathways, respectively. The Gβγ subunit activates PLC, which results in the conversion of PIP2 to DAG and IP3 and the release of Ca2+, followed by PKC activation and phosphorylation of target proteins. Gαi and Gβγ subunits activate PI3K-AKt pathway. Subsequent AKt activation regulates gene expression via the NF-қB pathway. Activated AKt also resulted in GSK-3 inactivation and β-Catenin stabilization. Stable β-Catenin enters the nucleus and activates gene transcription, thereby promoting cell proliferation. AKt activation also affects cell proliferation and survival by phosphorylation of inactivated B-cell lymphoma-associated cell death agonists. In addition, the Gαi subunit induces Ras protein kinase activation, which is subsequently transduced by MAPK signaling, including phosphorylation of ERK1/2. The Gαi subunit also inhibits cAMP production, thereby activating downstream pathways. Moreover, the binding of CXCL12 to CXCR4 activates the JAK/STAT pathway independent of the G protein. CXCL12 also mediates CXCR4 receptor internalization through GRK-dependent phosphorylation and subsequent interaction of CXCR4 with β-arrestin. Upon CXCL12 binding to CXCR7, no classical GPCR-mediated signaling is observed, instead signaling preferentially through β-arrestin proteins
